# DYNLL2 (dynein light chain LC8-type 2)

Organism: Homo sapiens
Source: PhosphoSitePlus regulatory sites

Modified sites with a known effect (1):
- S88 phosphorylation: VAILLFKsG______ | domain Dynein_light | function: molecular association, regulation | protein binding: BMF (disrupted); MYO5A (disrupted) | PMID 20889982

Protein type: Microtubule-binding; Motility/polarity/chemotaxis; Motor
UniProt: Q96FJ2
